Cell division protein FtsL (ftsL, UniProt P0AEN4)

Organism: Escherichia coli K-12

Reactions it takes part in
Cell division protein FtsL => Cell division protein FtsL

Function
Essential cell division protein. May link together the upstream cell division proteins, which are predominantly cytoplasmic, with the downstream cell division proteins, which are predominantly periplasmic. Can also mediate Zn(2+)-sensitivity probably by increasing the permeability of the inner membrane.